Subunit: WDR45
Organism: Homo sapiens

Complexes listed under this subunit:
- ATG2A, WDR45 [PDB; PDB:8kbx]